Reaction: 6 H(+) + ADP + Cob(II)yrinate diamide + phosphate = ATP + hydrogenobyrinate a,c-diamide + Co(2+) + H2O
Mass and charge balanced.

The same reaction in each source database:
- Rhea: hydrogenobyrinate a,c-diamide + Co(2+) + ATP + H2O = cob(II)yrinate a,c diamide + ADP + phosphate + 5 H(+)

Names: cobaltochelatase
EC numbers: 6.6.1.2 (cobaltochelatase)
Source identifiers: Rhea 15341
MetaNetX MNXR165728
